Current Perspectives on the Beneficial Effects of Soybean Isoflavones and Their Metabolites for Humans
Current Perspectives on the Beneficial Effects of Soybean Isoflavones and Their Metabolites for Humans. Il-Sup Kim. Antioxidants (Basel). 2021 Jul;10(7):1064. PMC8301030, F10

Antiosteoporotic effects of daidzein (DZ), genistein (GS), glycetin (GC), and their metabolites [6-hydroxydaidzein (6-HD), formononetin (FNT), dihydrodaidzein (DHD), biochanin A (BCA), and cladrin] through modulation of gene expression at transcriptional and translational levels in different bone cell types. Cell differentiation and proliferation, osteogenic activity, and bone health (such as bone density) is enhanced, whereas apoptosis, bone loss, and bone resorption are attenuated in experimental settings (involving MG-63, MC3T3-E1, Saos-2, and bone marrow cells and in vitro experiments in rats/mice). In osteoblast cells, GS, DZ and GC upregulate the expression of genes associated with alkaline phosphatase (ALP) and osteoprotegerin (OPG), and downregulate Wnt/β-catenin pathway, whereas they inhibit receptor of activator of nuclear factor kappa B ligand (RANKL). DZ induces increased ALP and collagen synthesis, and inhibits estrogen receptor A alpha/beta (ERAα/β) in MG-63 cells. DZ also decreases the expression of genes associated with nuclear factor of activated T-cells cytoplasmic 1 (NFATc1), cellular oncogene fos (c-Fos), tartrate-resistant acid phosphatase (TRAP) and cathepsin K (CTSK), as well as inhibits RANKL in bone marrow cells. DHD and 6-HD upregulates the expression of genes associated with the bone morphogenetic protein 2 (BMP2), transcription factor Sp7 (Osterix), alpha-1 type I collagen (COL1a1), runt-related transcription factor 2 (RUNX2), and ALP in MC3T3-E1 cells. DZ, BCA, and FNT increase the expression of genes associated with RUNX2, ALP, OPG, and COL1 in Saos-2 cells. As shown in the right panel, cladrin, GS, and FNT improve bone health by regulating a wide range of genes in rat and mice. In addition, mixed intake of GS, DZ, and GC increases bone calcium retention and decreases bone resorption and bone loss in postmenopausal women []. ↑, enhancing; ↓, lowering; →, activation; ┤, inhibition. Figure adapted from Kim et al. [].

Text mining of the figure suggests these Homo sapiens genes: GC, BMP2, RUNX2, NFATC1, 100187907, CTSK, MICE, TH
